Electrochemical detection of nucleic acids on the bioelectronic sensor using a sandwich assay
Electronic Detection of Nucleic Acids. Robert M. Umek, et al. J Mol Diagn. 2001 May;3(2):74-84. PMC1907350, F1

Electrochemical detection of nucleic acids on the bioelectronic sensor using a sandwich assay. A: Schematic diagram of the sandwich assay for electronic detection of nucleic acids. The gold electrode is coated with a self-assembled monolayer (SAM) that includes (1) DNA-alkanethiols containing the capture probe sequence (one shown for simplicity), (2) thiol-terminated oligophenylethynyl molecules, also called molecular wires, and (3) alkanethiols terminated in polyethylene glycol insulator. The molecular wires provide a pathway for electron transfer between the ferrocenes and the gold in response to potential changes at the electrode. The alkanethiols terminated in ethylene glycol serve as insulators to block access of redox species in solution to the electrode, including free signaling probes. A target nucleic acid is shown annealed to a capture probe and a ferrocene-labeled signaling probe. B: Scheme depicting electrochemical oxidation of a ferrocene-labeled adenosine derivative from Fe(II) to Fe(III). Interfacial electron transfer from ferrocene to the gold electrode is detected as faradaic current. C: A representative voltammogram is shown. An electrode array was prepared with capture probes complementary to HIV or HCV. A 1-μmol/L solution of HIV target mimic and 2.5 μmol/L of both the HIV and HCV signaling probes were introduced into the hybridization chamber. After 1 minute of hybridization, an electrode modified with HIV capture probes was interrogated by AC voltammetry and the output current was recorded (solid line). An electrode modified with HCV capture probes was interrogated immediately afterward, and the output current was recorded (dashed line). Automated software has been developed to measure the peak height of the faradaic current relative to the baseline capacitive current. The peak height in the example shown is approximately 120 nA (310 nA peak −190 nA capacitive current = 120 nA, at the center). The faradaic current is recorded as a peak with a center at approximately 175 mV, coincident with the redox potential of ferrocene relative to the Ag/AgCl reference electrode.
